Data on one enzyme class from the literature (BRENDA) (part 13 of 13)
Reaction: proteolytic degradation of proteins

Enzyme: EC 3.4.24.B4: matrix metalloproteinase-13.
Names used:
- MMP-13; further papers [Mak 2009, Nannuru 2010, Tan 2009a, Jiang 2010, Varga 2009, Kim 2009, Selvamurugan 2009, Mak 2010, Yang 2011, Wargelius 2010, Yang 2009, Shimizu 2010, Tan 2009b, Lu 2009, Hernandez Rios 2009, Pirhan 2009, Hong 2009, Blaney Davidson 2009, Nuti 2009, Fortier 2010, Julovi 2010, Tabuchi 2009, Kimura 2009, Im 2009, Kardesler 2010]
- MMP-13; further papers [Leonardi 2010, Ahmad 2009b, Long 2010, Kothapalli 2010, Kim 2010, Cho 2010, Li 2010, Giano 2011, Fobian 2011, Tommasi 2011, Vicini 2011, Zhang 2010, Taylor 2011]
- MMP13; Mus musculus, Homo sapiens, Rattus norvegicus [Botos 1999, Fallowfield 2007, Behonick 2007, Lausch 2009, Cheng 2009, Ma 2009, Nannuru 2010, Lederle 2010, Kumamoto 2009, Li 2011, De Savi 2011, Meierjohann 2010, Satish Kumar 2019]
- MMP13 (a matrix metalloproteinase family member); Mus musculus, Homo sapiens [Lecomte 2011]
- MMP13a; Mus musculus [Waldron 2018]
- UMRCASE; Rattus norvegicus [Boeckmann 2003]

References:
[Boeckmann 2003] Boeckmann, B.; Bairoch, A.; Apweiler, R.; Blatter, M.C.; Estreicher, A.; Gasteiger, E.; Martin M.J.; Michoud, K.; O'Donovan, C.; Phan, I.; Pilbout, S.; Schneider, M. The SWISS-PROT protein knowledgebase and its supplement TrEMBL (2003), Nucleic Acids Res., 31, 365-370.
[Botos 1999] Botos, I.; Meyer, E.; Swanson, S.M.; Lemaitre, V.; Eeckhout, Y.; Meyer, E.F. Structure of recombinant mouse collagenase-3 (MMP-13) (1999), J. Mol. Biol., 292, 837-844.
[Fallowfield 2007] Fallowfield, J.A.; Mizuno, M.; Kendall, T.J.; Constandinou, C.M.; Benyon, R.C.; Duffield, J.S.; Iredale, J.P. Scar-associated macrophages are a major source of hepatic matrix metalloproteinase-13 and facilitate the resolution of murine hepatic fibrosis (2007), J. Immunol., 178, 5288-5295.
[Behonick 2007] Behonick, D.J.; Xing, Z.; Lieu, S.; Buckley, J.M.; Lotz, J.C.; Marcucio, R.S.; Werb, Z.; Miclau, T.; Colnot, C. Role of matrix metalloproteinase 13 in both endochondral and intramembranous ossification during skeletal regeneration (2007), PLoS ONE, 2, e1150.
[Lausch 2009] Lausch, E.; Keppler, R.; Hilbert, K.; Cormier-Daire, V.; Nikkel, S.; Nishimura, G.; Unger, S.; Spranger, J.; Superti-Furga, A.; Zabel, B. Mutations in MMP9 and MMP13 determine the mode of inheritance and the clinical spectrum of metaphyseal anadysplasia (2009), Am. J. Hum. Genet., 85, 168-178.
[Cheng 2009] Cheng, C.; Tempel, D.; van Haperen, R.; van Damme, L.; Alguer, M.; Krams, R.; de Crom, R. Activation of MMP8 and MMP13 by angiotensin II correlates to severe intra-plaque hemorrhages and collagen breakdown in atherosclerotic lesions with a vulnerable phenotype (2009), Atherosclerosis, 204, 26-33.
[Mak 2009] Mak, I.W.; Cowan, R.W.; Popovic, S.; Colterjohn, N.; Singh, G.; Ghert, M. Upregulation of MMP-13 via Runx2 in the stromal cell of Giant Cell Tumor of bone (2009), Bone, 45, 377-386.
[Ma 2009] Ma, O.; Cai, W.W.; Zender, L.; Dayaram, T.; Shen, J.; Herron, A.J.; Lowe, S.W.; Man, T.K.; Lau, C.C.; Donehower, L.A. MMP13, Birc2 (cIAP1), and Birc3 (cIAP2), amplified on chromosome 9, collaborate with p53 deficiency in mouse osteosarcoma progression (2009), Cancer Res., 69, 2559-2567.
[Nannuru 2010] Nannuru, K.C.; Futakuchi, M.; Varney, M.L.; Vincent, T.M.; Marcusson, E.G.; Singh, R.K. Matrix metalloproteinase (MMP)-13 regulates mammary tumor-induced osteolysis by activating MMP9 and transforming growth factor-beta signaling at the tumor-bone interface (2010), Cancer Res., 70, 3494-3504.
[Tan 2009a] Tan, T.W.; Yang, W.H.; Lin, Y.T.; Hsu, S.F.; Li, T.M.; Kao, S.T.; Chen, W.C.; Fong, Y.C.; Tang, C.H. Cyr61 increases migration and MMP-13 expression via alphavbeta3 integrin, FAK, ERK and AP-1-dependent pathway in human chondrosarcoma cells (2009), Carcinogenesis, 30, 258-268.
[Lederle 2010] Lederle, W.; Hartenstein, B.; Meides, A.; Kunzelmann, H.; Werb, Z.; Angel, P.; Mueller, M.M. MMP13 as a stromal mediator in controlling persistent angiogenesis in skin carcinoma (2010), Carcinogenesis, 31, 1175-1184.
[Lecomte 2011] Lecomte, J.; Louis, K.; Detry, B.; Blacher, S.; Lambert, V.; Bekaert, S.; Munaut, C.; Paupert, J.; Blaise, P.; Foidart, J.M.; Rakic, J.M.; Krane, S.M.; Noel, A. Bone marrow-derived mesenchymal cells and MMP13 contribute to experimental choroidal neovascularization (2011), Cell. Mol. Life Sci., 68, 677-686.
[Jiang 2010] Jiang, Y.; Abernathy, J.W.; Peatman, E.; Liu, H.; Wang, S.; Xu, D.H.; Kucuktas, H.; Klesius, P.; Liu, Z. Identification and characterization of matrix metalloproteinase-13 sequence structure and expression during embryogenesis and infection in channel catfish (Ictalurus punctatus) (2010), Dev. Comp. Immunol., 34, 590-597.
[Varga 2009] Varga, F.; Rumpler, M.; Spitzer, S.; Karlic, H.; Klaushofer, K. Osteocalcin attenuates T3- and increases vitamin D3-induced expression of MMP-13 in mouse osteoblasts (2009), Endocr. J., 56, 441-450.
[Kim 2009] Kim, K.S.; Oh, d.a..H.; Choi, H.M.; Bang, J.S.; Ryu, C.J.; Kim, J.H.; Yoo, M.C.; Yang, H.I. Pyrrolidine dithiocarbamate, a NF-kappaB inhibitor, upregulates MMP-1 and MMP-13 in IL-1beta-stimulated rheumatoid arthritis fibroblast-like synoviocytes (2009), Eur. J. Pharmacol., 613, 167-175.
[Selvamurugan 2009] Selvamurugan, N.; Shimizu, E.; Lee, M.; Liu, T.; Li, H.; Partridge, N.C. Identification and characterization of Runx2 phosphorylation sites involved in matrix metalloproteinase-13 promoter activation (2009), FEBS Lett., 583, 1141-1146.
[Mak 2010] Mak, I.W.; Seidlitz, E.P.; Cowan, R.W.; Turcotte, R.E.; Popovic, S.; Wu, W.C.; Singh, G.; Ghert, M. Evidence for the role of matrix metalloproteinase-13 in bone resorption by giant cell tumor of bone (2010), Hum. Pathol., 41, 1320-1329.
[Kumamoto 2009] Kumamoto, K.; Fujita, K.; Kurotani, R.; Saito, M.; Unoki, M.; Hagiwara, N.; Shiga, H.; Bowman, E.D.; Yanaihara, N.; Okamura, S.; Nagashima, M.; Miyamoto, K.; Takenoshita, S.; Yokota, J.; Harris, C.C. ING2 is upregulated in colon cancer and increases invasion by enhanced MMP13 expression (2009), Int. J. Cancer, 125, 1306-1315.
[Yang 2011] Yang, L.; Guo, A.; Gu, J.C. c-Jun N-terminal kinase and nuclear factor kappaB mediate nitric oxide-induced expression of matrix metalloproteinase-13 (2011), Int. Orthop., 35, 1261-1266.
[Wargelius 2010] Wargelius, A.; Fjelldal, P.; Grini, A.; Gil-Martens, L.; Kvamme, B.; Hansen, T. MMP-13 (Matrix MetalloProteinase 13) expression might be an indicator for increased ECM remodeling and early signs of vertebral compression in farmed Atlantic salmon (Salmo salar L.) (2010), J. Appl. Ichthyol., 26, 366-371.
[Yang 2009] Yang, C.M.; Hsieh, H.L.; Yao, C.C.; Hsiao, L.D.; Tseng, C.P.; Wu, C.B. Protein kinase C-delta transactivates platelet-derived growth factor receptor-alpha in mechanical strain-induced collagenase 3 (matrix metalloproteinase-13) expression by osteoblast-like cells (2009), J. Biol. Chem., 284, 26040-26050.
[Shimizu 2010] Shimizu, E.; Selvamurugan, N.; Westendorf, J.J.; Olson, E.N.; Partridge, N.C. HDAC4 represses matrix metalloproteinase-13 transcription in osteoblastic cells, and parathyroid hormone controls this repression (2010), J. Biol. Chem., 285, 9616-9626.
[Tan 2009b] Tan, T.W.; Lai, C.H.; Huang, C.Y.; Yang, W.H.; Chen, H.T.; Hsu, H.C.; Fong, Y.C.; Tang, C.H. CTGF enhances migration and MMP-13 up-regulation via alphanybeta3 integrin, FAK, ERK, and NF-kappaB-dependent pathway in human chondrosarcoma cells (2009), J. Cell. Biochem., 107, 345-356.
[Lu 2009] Lu, D.Y.; Yu, W.H.; Yeh, W.L.; Tang, C.H.; Leung, Y.M.; Wong, K.L.; Chen, Y.F.; Lai, C.H.; Fu, W.M. Hypoxia-induced matrix metalloproteinase-13 expression in astrocytes enhances permeability of brain endothelial cells (2009), J. Cell. Physiol., 220, 163-173.
[Hernandez Rios 2009] Hernandez Rios, M.; Sorsa, T.; Obregon, F.; Tervahartiala, T.; Valenzuela, M.A.; Pozo, P.; Dutzan, N.; Lesaffre, E.; Molas, M.; Gamonal, J. Proteolytic roles of matrix metalloproteinase (MMP)-13 during progression of chronic periodontitis: initial evidence for MMP-13/MMP-9 activation cascade (2009), J. Clin. Periodontol., 36, 1011-1017.
[Pirhan 2009] Pirhan, D.; Atilla, G.; Emingil, G.; Tervahartiala, T.; Sorsa, T.; Berdeli, A. MMP-13 promoter polymorphisms in patients with chronic periodontitis: effects on GCF MMP-13 levels and outcome of periodontal therapy (2009), J. Clin. Periodontol., 36, 474-481.
[Hong 2009] Hong, H.; Park, Y.K.; Choi, M.S.; Ryu, N.H.; Song, D.K.; Suh, S.I.; Nam, K.Y.; Park, G.Y.; Jang, B.C. Differential down-regulation of COX-2 and MMP-13 in human skin fibroblasts by glucosamine-hydrochloride (2009), J. Dermatol. Sci., 56, 43-50.
[Blaney Davidson 2009] Blaney Davidson, E.N.; Remst, D.F.; Vitters, E.L.; van Beuningen, H.M.; Blom, A.B.; Goumans, M.J.; van den Berg, W.B.; van der Kraan, P.M. Increase in ALK1/ALK5 ratio as a cause for elevated MMP-13 expression in osteoarthritis in humans and mice (2009), J. Immunol., 182, 7937-7945.
[Nuti 2009] Nuti, E.; Casalini, F.; Avramova, S.I.; Santamaria, S.; Cercignani, G.; Marinelli, L.; La Pietra, V.; Novellino, E.; Orlandini, E.; Nencetti, S.; Tuccinardi, T.; Martinelli, A.; Lim, N.H.; Visse, R.; Nagase, H.; Rossello, A. N-O-isopropyl sulfonamido-based hydroxamates: design, synthesis and biological evaluation of selective matrix metalloproteinase-13 inhibitors as potential therapeutic agents for osteoarthritis (2009), J. Med. Chem., 52, 4757-4773.
[Fortier 2010] Fortier, L.A.; Motta, T.; Greenwald, R.A.; Divers, T.J.; Mayr, K.G. Synoviocytes are more sensitive than cartilage to the effects of minocycline and doxycycline on IL-1alpha and MMP-13-induced catabolic gene responses (2010), J. Orthop. Res., 28, 522-528.
[Julovi 2010] Julovi, S.M.; Ito, H.; Nishitani, K.; Jackson, C.J.; Nakamura, T. Hyaluronan inhibits matrix metalloproteinase-13 in human arthritic chondrocytes via CD44 and P38 (2010), J. Orthop. Res., 29, 258-264.
[Tabuchi 2009] Tabuchi, S.; Sakuta, T.; Oyama, T.; Tokuda, M.; Tatsuyama, S.; Kajihara, T.; Nagaoka, S.; Beppu, M.; Sugihara, K.; Ikebe, T.; Shirasuna, K.; Torii, M. Runt-related gene 2 is involved in the inhibition of matrix metalloproteinase-13 expression by roxithromycin in human gingival epithelial cell cultures (2009), J. Periodontal Res., 44, 283-288.
[Kimura 2009] Kimura, H.; Yukitake, H.; Suzuki, H.; Tajima, Y.; Gomaibashi, K.; Morimoto, S.; Funabashi, Y.; Yamada, K.; Takizawa, M. The chondroprotective agent ITZ-1 inhibits interleukin-1beta-induced matrix metalloproteinase-13 production and suppresses nitric oxide-induced chondrocyte death (2009), J. Pharmacol. Sci., 110, 201-211.
[Li 2011] Li, J.J.; Johnson, A.R. Selective MMP13 inhibitors (2011), Med. Res. Rev., 31, 863-894.
[Im 2009] Im, H.; Sharrocks, A.; Lin, X.; Yan, D.; Kim, J.; Van Wijnen, A.; Hipskind, R. Basic fibroblast growth factor induces matrix metalloproteinase-13 via eRK MAP kinase-altered phosphorylation and sumoylation of Elk-1 in human adult articular chondrocytes (2009), Open Access Rheumatol., 1, 151-161.
[Kardesler 2010] Kardesler, L.; Biyikoglu, B.; Cetinkalp, S.; Pitkala, M.; Sorsa, T.; Buduneli, N. Crevicular fluid matrix metalloproteinase-8, -13, and TIMP-1 levels in type 2 diabetics (2010), Oral Dis., 16, 476-481.
[Leonardi 2010] Leonardi, R.; Matthews, J.B.; Caltabiano, R.; Greco, M.; Lombardo, C.; Loreto, C.; Santarelli, A.; Muzio, L.L. MMP-13 expression in keratocyst odontogenic tumour associated with NBCCS and sporadic keratocysts (2010), Oral Dis., 16, 795-800.
[Ahmad 2009b] Ahmad, R.; El Mabrouk, M.; Sylvester, J.; Zafarullah, M. Human osteoarthritic chondrocytes are impaired in matrix metalloproteinase-13 inhibition by IFN-gamma due to reduced IFN-gamma receptor levels (2009), Osteoarthritis Cartilage, 17, 1049-1055.
[Long 2010] Long, D.L.; Loeser, R.F. p38gamma mitogen-activated protein kinase suppresses chondrocyte production of MMP-13 in response to catabolic stimulation (2010), Osteoarthritis Cartilage, 18, 1203-1210.
[Kothapalli 2010] Kothapalli, R.; Khan, A.M.; Basappa, A.M.; Gopalsamy, A.; Chong, Y.S.; Annamalai, L. Cheminformatics-based drug design approach for identification of inhibitors targeting the characteristic residues of MMP-13 hemopexin domain (2010), PLoS ONE, 5, e12494.
[Kim 2010] Kim, K.S.; Choi, H.M.; Lee, Y.A.; Choi, I.A.; Lee, S.H.; Hong, S.J.; Yang, H.I.; Yoo, M.C. Expression levels and association of gelatinases MMP-2 and MMP-9 and collagenases MMP-1 and MMP-13 with VEGF in synovial fluid of patients with arthritis (2010), Rheumatol. Int., 31, 543-547.
[Cho 2010] Cho, B.S.; Roelofs, K.J.; Ford, J.W.; Henke, P.K.; Upchurch, G.R. Decreased collagen and increased matrix metalloproteinase-13 in experimental abdominal aortic aneurysms in males compared with females (2010), Surgery, 147, 258-267.
[Li 2010] Li, C.H.; Cheng, Y.W.; Liao, P.L.; Yang, Y.T.; Kang, J.J. Chloramphenicol causes mitochondrial stress, decreases ATP biosynthesis, induces matrix metalloproteinase-13 expression, and solid-tumor cell invasion (2010), Toxicol. Sci., 116, 140-150.
[Giano 2011] Giano, M.C.; Pochan, D.J.; Schneider, J.P. Controlled biodegradation of self-assembling beta-hairpin peptide hydrogels by proteolysis with matrix metalloproteinase-13 (2011), Biomaterials, 32, 6471-6477.
[Fobian 2011] Fobian, Y.M.; Freskos, J.N.; Barta, T.E.; Bedell, L.J.; Heintz, R.; Kassab, D.J.; Kiefer, J.R.; Mischke, B.V.; Molyneaux, J.M.; Mullins, P.; Munie, G.E.; Becker, D.P. MMP-13 selective alpha-sulfone hydroxamates: Identification of selective P1 amides (2011), Bioorg. Med. Chem. Lett., 21, 2823-2825.
[De Savi 2011] De Savi, C.; Morley, A.D.; Ting, A.; Nash, I.; Karabelas, K.; Wood, C.M.; James, M.; Norris, S.J.; Karoutchi, G.; Rankine, N.; Hamlin, G.; Macfaul, P.A.; Ryan, D.; Baker, S.V.; Hargreaves, D.; Gerhardt, S. Selective non zinc binding inhibitors of MMP13 (2011), Bioorg. Med. Chem. Lett., 21, 4215-4219.
[Tommasi 2011] Tommasi, R.A.; Weiler, S.; McQuire, L.W.; Rogel, O.; Chambers, M.; Clark, K.; Doughty, J.; Fang, J.; Ganu, V.; Grob, J.; Goldberg, R.; Goldstein, R.; Lavoie, S.; Kulathila, R.; Macchia, W.; Melton, R.; Springer, C.; Walker, M.; Zhang, J.; Zhu, L.; Shultz, M. Potent and selective 2-naphthylsulfonamide substituted hydroxamic acid inhibitors of matrix metalloproteinase-13 (2011), Bioorg. Med. Chem. Lett., 21, 6440-6445.
[Vicini 2011] Vicini, P.; Crasc์, L.; Incerti, M.; Ronsisvalle, S.; Cardile, V.; Panico, A. Benzisothiazolyliminothiazolidin-4-ones with chondroprotective properties: Searching for potent and selective inhibitors of MMP-13 (2011), ChemMedChem, 6, 1199-1202.
[Zhang 2010] Zhang, L.; Yang, M.; Yang, D.; Cavey, G.; Davidson, P.; Gibson, G. Molecular interactions of MMP-13 C-terminal domain with chondrocyte proteins (2010), Connect. Tissue Res., 51, 230-239.
[Taylor 2011] Taylor, S.J.; Abeywardane, A.; Liang, S.; Muegge, I.; Padyana, A.K.; Xiong, Z.; Hill-Drzewi, M.; Farmer, B.; Li, X.; Collins, B.; Li, J.X.; Heim-Riether, A.; Proudfoot, J.; Zhang, Q.; Goldberg, D.; Zuvela-Jelaska, L.; Zaher, H.; Li, J.; Farrow, N.A. Fragment-based discovery of indole inhibitors of matrix metalloproteinase-13 (2011), J. Med. Chem., 54, 8174-8187.
[Meierjohann 2010] Meierjohann, S.; Hufnagel, A.; Wende, E.; Kleinschmidt, M.A.; Wolf, K.; Friedl, P.; Gaubatz, S.; Schartl, M. MMP13 mediates cell cycle progression in melanocytes and melanoma cells: in vitro studies of migration and proliferation (2010), Mol. Cancer, 9, 201.
[Satish Kumar 2019] Satish Kumar, K.; Velayutham, R.; Roy, K.K. A systematic computational analysis of human matrix metalloproteinase 13 (MMP-13) crystal structures and structure-based identification of prospective drug candidates as MMP-13 inhibitors repurposable for osteoarthritis (2019), J. Biomol. Struct. Dyn., 12, 1-13 .
[Waldron 2018] Waldron, A.L.; Schroder, P.A.; Bourgon, K.L.; Bolduc, J.K.; Miller, J.L.; Pellegrini, A.D.; Dubois, A.L.; Blaszkiewicz, M.; Townsend, K.L.; Rieger, S. Oxidative stress-dependent MMP-13 activity underlies glucose neurotoxicity (2018), J. Diabetes Complicat., 32, 249-257 .